Quinmerac: biotransformation pathway (enviPath, EAWAG-SOIL)

A standard aerobic degradation study under non-sterile laboratory conditions led to quinmerac degrading fully after 120 days. Aerobic degradation led to the formation of two metabolites; BH 518-2 (max 29% AR) and BH 518-5 (max 27% AR). The metabolite BH 518-4 was detected in an acceptable but non-standard rate of degradation study at a maximum level of 2.5 %AR, and it appears that this is a transient metabolite that is rapidly transformed to BH 518-2. It was also noted from this non-standard study that higher levels of metabolite formation were seen under different conditions, up to 42.2% AR as BH 518-2 at 5􀃛C and 60% of field capacity, and 34.7% AR as BH 518-5 at 10􀃛C and 60% of field capacity. CO2 was found at a maximum of 40% over the study period. Unextracted residues of quinmerac at 91 days ranged between 43-52%, these unextracted residues were then further characterised for one of the soil types studied; a maximum of 15% AR was recovered in the fulvic acid fraction (comprising of a maximum of 5% quinmerac and 2.5% BH 518-5), 12% AR in the humic acid fraction and 18% AR remained as residue in the humin fraction. An aerobic study was also conducted at 10°C; under colder conditions quinmerac was degraded more slowly resulting in a DT50 value of 106 days. The Notifier proposes that the metabolisation of quinmerac in soil can start at two positions within the molecule; either the 3-methyl group is stepwise oxidized forming the respective alcohol (BH 518-4) and finally the carboxylic acid (BH 518-2), or the quinoline structure is oxidized in 2-position forming the hydroxylated parent (BH 518- 5). Both pathways finally lead to the formation of large amounts of CO2 and nonextractable residues. The formation of CO2 indicates that the quinoline ring structure is opened and further degraded. The formation of non-extractable residues indicates that either the parent structure itself or possible degradation products were used as structural elements for the formation of humic substances.